Reaction: a di-trans,poly-cis-polyprenal (MNXM1560893) + NADPH (MNXM738702) = a di-trans,poly-cis-dolichal (MNXM1560894) + NADP(+) (MNXM5)
Not balanced or not checked.

The same reaction in each source database:
- Rhea: a di-trans,poly-cis-dolichal + NADP(+) = a di-trans,poly-cis-polyprenal + NADPH + H(+)

Names: polyprenal reductase
EC numbers: 1.3.1.94 (polyprenal reductase)
Source identifiers: Rhea 80727
MetaNetX MNXR203222
